NAViGaTing the Micronome – Using Multiple MicroRNA Prediction Databases to Identify Signalling Pathway-Associated MicroRNAs
NAViGaTing the Micronome – Using Multiple MicroRNA Prediction Databases to Identify Signalling Pathway-Associated MicroRNAs. Elize A. Shirdel, et al. PLoS One. 2011;6(2):e17429. PMC3045450, F4

Mapping the elements of the PI3K pathway based on a literature review , produces a network where many genes are targeted by common microRNAs suggesting a novel microRNA role of pathway regulation.

Automatic matches of the figure's words to Homo sapiens gene names (unchecked): PIK3R2, PARK7, RHEB, FOXO1, EIF4E, RPS6KB1, PTEN, TP53, PDK1, AKT1, TSC2, PIK3CA, TSC1, EIF4EBP1
